MNXR189255: reactive-blue-5:hydrogen-peroxide oxidoreductase

Reaction: 3-[(4-amino-6-chloro-1,3,5-triazin-2-yl)amino]benzenesulfonate (MNXM1101915) + phthalate (MNXM1245) + 2,2'-disulfonyl azobenzene (MNXM1369171) + 2 H2O (WATER) = Reactive Blue 5 (MNXM1104276) + 2 H2O2 (MNXM732620)
Not balanced or not checked.
Compounds:
- 3-[(4-amino-6-chloro-1,3,5-triazin-2-yl)amino]benzenesulfonate (MNXM1101915; chebi:63955), C9H7ClN5O3S, charge -1, SMILES NC1=NC(NC2=CC(S(=O)(=O)[O-])=CC=C2)=NC(Cl)=N1
- phthalate (MNXM1245; chebi:17563), C8H4O4, charge -2, SMILES O=C([O-])C1=CC=CC=C1C(=O)[O-]
- 2,2'-disulfonyl azobenzene (MNXM1369171; chebi:63950), C12H8N2O6S2, charge -2, SMILES O=S(=O)([O-])C1=CC=CC=C1/N=N/C1=C(S(=O)(=O)[O-])C=CC=C1
- H2O (WATER; mnx:WATER), H2O, charge 0, SMILES [H]O[H]
- Reactive Blue 5 (MNXM1104276; chebi:61311), C29H20ClN7O11S3, charge 0, SMILES NC1=C2C(=O)C3=CC=CC=C3C(=O)C2=C(NC2=CC(NC3=NC(NC4=CC(S(=O)(=O)O)=CC=C4)=NC(Cl)=N3)=C(S(=O)(=O)O)C=C2)C=C1S(=O)(=O)O
- H2O2 (MNXM732620; chebi:16240), H2O2, charge 0, SMILES [H]OO[H]
EC numbers: 1.11.1.19 (dye decolorizing peroxidase)

The same reaction in each source database:
- KEGG R10915 (reactive-blue-5:hydrogen-peroxide oxidoreductase): Reactive Blue 5 + 2 Hydrogen peroxide <=> Phthalate + 2,2'-Disulfonyl azobenzene + 3-[(4-Amino-6-chloro-1,3,5-triazin-2-yl)amino]benzenesulfonate + 2 H2O
- SABIO-RK 14371: 2 H2O2 + Reactive blue 5 = 2 H2O + Phthalate + 3-((4-Amino-6-chloro-1,3,5-triazin-2-yl)amino)benzenesulfonate + 2,2'-Disulfonyl azobenzene
